MNXR146085: pimeloyl-[acyl-carrier protein]-methyl-ester hydrolase

Reaction: Pimeloyl-[acyl-carrier protein] methyl ester + H2O = Pimeloyl-[acyl-carrier protein] + methanol
Not balanced or not checked.
EC numbers: 3.1.1.85 (pimeloyl-[acyl-carrier protein] methyl ester esterase)

The same reaction in each source database:
- KEGG R09725 (pimeloyl-[acyl-carrier protein]-methyl-ester hydrolase): Pimeloyl-[acyl-carrier protein] methyl ester + H2O <=> Pimeloyl-[acyl-carrier protein] + Methanol
